Curated chemical-gene interactions, Comparative Toxicogenomics Database
Organism: Oryzias latipes

The compound results in decreased expression of mRNA:
- FURINA, MHC1UCA, NPY (PMID 39779229)

Compound: Copper (MeSH D003300)
